MNXR194885: reaction in the MetaNetX namespace

Reaction: O-Phosphocholine-Rab1b-GDP + phosphate = O-Phosphocholine-Rab1b-GTP + H2O
Not balanced or not checked.
EC numbers: 3.6.5

The same reaction in each source database:
- SABIO-RK 15443: H2O + O-Phosphocholine-Rab1b-GTP = Phosphate + O-Phosphocholine-Rab1b-GDP
